Catsper1 (MGI:MGI:2179947)
Organism: Mus musculus
Type: Gene Ontology causal activity model

Annotated activities:
- Catsper1 acts causally upstream of or within fusion of sperm to egg plasma membrane involved in single fertilization [mutant phenotype: PMID 11595941]
- Catsper1 acts causally upstream of or within calcium ion transport [mutant phenotype: PMID 11595941]
- Catsper1 acts causally upstream of or within regulation of cilium beat frequency involved in ciliary motility (occurs in sperm) [mutant phenotype: PMID 14657352]
- Catsper1 acts causally upstream of or within flagellated sperm motility (occurs in sperm) [mutant phenotype: PMID 14657352]
- Catsper1 acts causally upstream of or within flagellated sperm motility [mutant phenotype: PMID 11595941]
- Catsper1 acts causally upstream of or within spermatogenesis [mutant phenotype: PMID 17478420]
- Catsper1 acts causally upstream of or within regulation of calcium ion transport (occurs in sperm) [mutant phenotype: PMID 14657352]
- Catsper1 has protein binding; input Catsperg2 [physical interaction: PMID 19516020]
- Catsper1 has protein binding; input Hspa2 [physical interaction: PMID 17478420]
- Catsper1 has protein binding; input Catsperb [physical interaction: PMID 17478420]
- Catsper1 has protein binding; input Catsper3 [physical interaction: PMID 17227845]
- Catsper1 has protein binding; input Catsper4 [physical interaction: PMID 17227845]
- Catsper1 has voltage-gated calcium channel activity [mutant phenotype: PMID 17478420]
Other statements:
- Catsper1 (located in plasma membrane) [direct assay: PMID 11595941]